DPP10: innate immunity interactions
Curated in InnateDB. Organism: Homo sapiens.

DPP10 physically associates with KCND2 (physical association). coimmunoprecipitation, oocyte, PMID 15454437